Organism: Escherichia coli O6:H1 (strain CFT073 / ATCC 700928 / UPEC)

Member: Crotonobetainyl-CoA reductase, gene caiA (c0048), UniProt P60585, EC 1.3.8.13
  4-(trimethylamino)butanoyl-CoA + oxidized [electron-transfer flavoprotein] + H(+) = crotonobetainyl-CoA + reduced [electron-transfer flavoprotein] [RHEA:51584]
  Cofactors: FAD
  Location: Cytoplasm
  Evidence for the pathway: by sequence model
Member: L-carnitine CoA-transferase, gene caiB (c0047), UniProt Q8FLA4, EC 2.8.3.21
  crotonobetainyl-CoA + (R)-carnitine = crotonobetaine + (R)-carnitinyl-CoA [RHEA:28526]
  4-(trimethylamino)butanoyl-CoA + (R)-carnitine = (R)-carnitinyl-CoA + 4-(trimethylamino)butanoate [RHEA:28418]
  Location: Cytoplasm
  Function: Catalyzes the reversible transfer of the CoA moiety from gamma-butyrobetainyl-CoA to L-carnitine to generate L-carnitinyl-CoA and gamma-butyrobetaine. Is also able to catalyze the reversible transfer of the CoA moiety from gamma-butyrobetainyl-CoA or L-carnitinyl-CoA to crotonobetaine to generate crotonobetainyl-CoA.
  Evidence for the pathway: by sequence model
Member: Crotonobetaine/carnitine--CoA ligase, gene caiC (c0046), UniProt Q8FLA5, EC 6.2.1.48
  4-(trimethylamino)butanoate + ATP + CoA = 4-(trimethylamino)butanoyl-CoA + AMP + diphosphate [RHEA:55960]
  crotonobetaine + ATP + CoA = crotonobetainyl-CoA + AMP + diphosphate [RHEA:30079]
  (R)-carnitine + ATP + CoA = (R)-carnitinyl-CoA + AMP + diphosphate [RHEA:28514]
  Function: Catalyzes the transfer of CoA to carnitine, generating the initial carnitinyl-CoA needed for the CaiB reaction cycle. Also has activity toward crotonobetaine and gamma-butyrobetaine.
  Evidence for the pathway: by sequence model
Member: Carnitinyl-CoA dehydratase, gene caiD (c0045), UniProt Q8FLA6, EC 4.2.1.149
  (R)-carnitinyl-CoA = crotonobetainyl-CoA + H2O [RHEA:28338]
  Function: Catalyzes the reversible dehydration of L-carnitinyl-CoA to crotonobetainyl-CoA.
  Evidence for the pathway: by sequence model
Member: Carnitine operon protein CaiE, gene caiE (c0044), UniProt Q8FLA7
  Function: Overproduction of CaiE stimulates the activity of CaiB and CaiD.
  Evidence for the pathway: by sequence model
Member: L-carnitine/gamma-butyrobetaine antiporter, gene caiT (c0049), UniProt P59333
  4-(trimethylamino)butanoate(in) + (R)-carnitine(out) = 4-(trimethylamino)butanoate(out) + (R)-carnitine(in) [RHEA:29427]
  Location: Cell inner membrane; Multi-pass membrane protein
  Evidence for the pathway: by sequence model
Member: Protein FixA, gene fixA (c0050), UniProt Q8FLA3
  Function: Required for anaerobic carnitine reduction. May bring reductant to CaiA.
  Evidence for the pathway: by sequence model
Member: Protein FixB, gene fixB (c0051/c0052), UniProt P59674
  Function: Required for anaerobic carnitine reduction. May bring reductant to CaiA (By similarity).

Pathway: carnitine metabolism (amine and polyamine metabolism) in Escherichia coli O6:H1 (strain CFT073 / ATCC 700928 / UPEC).
